# AT2G44290, bifunctional inhibitor/lipid-transfer protein/seed storage 2S albumin superfamily protein (Arabidopsis thaliana)

Lipid-related gene in the LIPID MAPS Proteome Database (LMP011161). Gene ID 819037. UniProt O64864.

Synonyms: F4I1.10
Induction: By abscisic acid (ABA). {ECO:0000269 PubMed:21558309}.
Similarity: Belongs to the plant LTP family. {ECO:0000305}.
Tissue Specificity: Expressed in leaves, stems, cauline leaves and sepals. Expressed at low levels in roots. {ECO:0000269 PubMed:21558309}.
GO function: lipid binding (IEA)
GO process: lipid transport (IEA)
GO component: anchored component of membrane (TAS); plasma membrane (IDA)
Domains: Bifunctional inhibitor/plant lipid transfer protein/seed storage helical domain; Plant lipid transfer protein/Par allergen